NAD(+) biosynthesis in Listeria welshimeri serovar 6b (strain ATCC 35897 / DSM 20650 / CCUG 15529 / CIP 8149 / NCTC 11857 / SLCC 5334 / V8)

Class: Cofactor biosynthesis

Sub-pathway: deamido-NAD(+) from nicotinate D-ribonucleotide
Step 1 of 1: Probable nicotinate-nucleotide adenylyltransferase, gene nadD (lwe1501), UniProt A0AIT7, EC 2.7.7.18
  nicotinate beta-D-ribonucleotide + ATP + H(+) = deamido-NAD(+) + diphosphate [RHEA:22860]
  Evidence for the pathway: by sequence model

Sub-pathway: NAD(+) from deamido-NAD(+) (ammonia route)
Step 1 of 1: NH(3)-dependent NAD(+) synthetase, gene nadE (lwe1068), UniProt A0AHK4, EC 6.3.1.5
  deamido-NAD(+) + NH4(+) + ATP = AMP + diphosphate + NAD(+) + H(+) [RHEA:21188]
  Evidence for the pathway: by sequence model
